A biochemical reaction

Equation
3'-Phosphoadenylyl sulfate + Chondroitin <=> Adenosine 3',5'-bisphosphate + Chondroitin 4-sulfate

Compounds
3'-Phosphoadenylyl sulfate (C00053, C10H15N5O13P2S)
Adenosine 3',5'-bisphosphate (C00054, C10H15N5O10P2)
Chondroitin (C00401, (C14H21NO11)n)
Chondroitin 4-sulfate (C00634, (C14H21NO14S)n)

Substrate-product pairs
3'-Phosphoadenylyl sulfate / Adenosine 3',5'-bisphosphate (RC00007)
Chondroitin / Chondroitin 4-sulfate (RC00231)

This reaction is 3'-phosphoadenylylsulfate:chondroitin 4'-sulfotransferase.
KEGG reaction R02180

Enzymes
chondroitin 4-sulfotransferase (EC 2.8.2.5)

Orthologs
chondroitin 4-sulfotransferase 11 (CHST11, K01017): human CHST11
chondroitin 4-sulfotransferase 12 (CHST12, K04742): human CHST12
chondroitin 4-sulfotransferase 13 (CHST13, K07779): human CHST13

Cross-references
RHEA: 16104
